# Hexaconazole
KEGG compound C18466

Properties
- Formula: C14H17Cl2N3O
- Exact mass: 313.0749
- Mol weight: 314.21

Classification
- Pesticides > Pesticides > Fungicides > Conazole fungicides

Cross-references
- CAS: 79983-71-4
- PubChem: 124489140
